References for The PP2C.D Phosphatase SAL1 (SAL1) Family (TC 8.A.211)

Rodrigues, A., M. Adamo, P. Crozet, L. Margalha, A. Confraria, C. Martinho, A. Elias, A. Rabissi, V. Lumbreras, M. González-Guzmán, R. Antoni, P.L. Rodriguez, and E. Baena-González. (2013). ABI1 and PP2CA phosphatases are negative regulators of Snf1-related protein kinase1 signaling in Arabidopsis. Plant Cell 25: 3871-3884.